Relations of Homo sapiens STXBP4 in Comparative Toxicogenomics Database, through Pathway Commons
Gene-to-gene relations here were derived automatically, often by joining two papers through a shared chemical. They need not mean that one gene acts on the other.

STXBP4 has its expression controlled by INS [PMID 28628672].
STXBP4 is affected by 3-isobutyl-1-methyl-7H-xanthine [PMID 28628672]; 4,4'-sulfonyldiphenol [PMID 28628672, 31601247]; FR900359 [PMID 37730182]; N(alpha)-methyl-L-tryptophan [PMID 31054353]; aflatoxin B1 [PMID 21641981, 27153756]; aristolochic acid A [PMID 33212167]; bisphenol F [PMID 28628672]; caffeine [PMID 35688186]; clorgyline [PMID 19691856]; copper(II) sulfate [PMID 19549813]; cyclosporin A [PMID 25562108, 27989131]; dexamethasone [PMID 28628672]; dicrotophos [PMID 28302478]; doxorubicin [PMID 29803840]; fulvestrant [PMID 31601247]; indometacin [PMID 28628672]; methylmercury chloride [PMID 28001369]; trichostatin A [PMID 24935251]; valproic acid [PMID 23179753, 24383497, 27188386, 28001369]; zoledronic acid [PMID 24714768].